Rxra (MGI:MGI:98214)
GO-CAM causal activity model. Organism: Mus musculus.

Annotated activities:
- Rxra has DNA binding; input Tnfsf11 [direct assay: PMID 15601870]
- Rxra has DNA binding [direct assay: PMID 15681609]
- Rxra has DNA-binding transcription factor activity [genetic interaction: PMID 7760852]
- Rxra has RNA polymerase II cis-regulatory region sequence-specific DNA binding; input Pparg [physical interaction: PMID 15681609]
- Rxra has RNA polymerase II cis-regulatory region sequence-specific DNA binding; input Abcg1 [direct assay: PMID 15319426]
- Rxra has RNA polymerase II cis-regulatory region sequence-specific DNA binding [sequence orthology: GO_REF:0000008]
- Rxra has RNA polymerase II intronic transcription regulatory region sequence-specific DNA binding; input Dbi [direct assay: PMID 12015306]
- Rxra has RNA polymerase II transcription regulatory region sequence-specific DNA binding [sequence orthology: GO_REF:0000008]
- Rxra has chromatin DNA binding [direct assay: PMID 17952069]
- Rxra has identical protein binding [sequence orthology: GO_REF:0000008]
- Rxra acts causally upstream of or within regulation of DNA-templated transcription [direct assay: PMID 15322135]
- Rxra acts causally upstream of or within cardiac muscle cell proliferation [genetic interaction: PMID 9428411]
- Rxra acts causally upstream of or within heart development [mutant phenotype: PMID 9550726]
- Rxra acts causally upstream of or within positive regulation of transcription by RNA polymerase II (input Epo) [genetic interaction: PMID 15766748]
- Rxra acts causally upstream of or within ventricular cardiac muscle tissue morphogenesis [mutant phenotype: PMID 9428411]
- Rxra acts causally upstream of or within ventricular cardiac muscle cell differentiation [genetic interaction: PMID 9428411]
- Rxra acts causally upstream of or within positive regulation of transcription by RNA polymerase II (input Pou5f1) [genetic interaction: PMID 7823919]
- Rxra acts causally upstream of or within positive regulation of translational initiation by iron [genetic interaction: PMID 23775127]
- Rxra acts causally upstream of or within regulation of branching involved in prostate gland morphogenesis [mutant phenotype: PMID 12183441]
- Rxra acts causally upstream of or within positive regulation of DNA-templated transcription [genetic interaction: PMID 7744009]
- Rxra acts causally upstream of or within positive regulation of transcription by RNA polymerase II [direct assay: PMID 16428452]
- Rxra acts causally upstream of or within negative regulation of transcription by RNA polymerase II [genetic interaction: PMID 22001906]
- Rxra acts causally upstream of or within maternal placenta development [genetic interaction: PMID 9892670]
- Rxra acts causally upstream of or within positive regulation of transcription by RNA polymerase II (part of cellular response to chemical stimulus (input 9-cis-retinoic acid)) [direct assay: PMID 8954108]
- Rxra acts causally upstream of or within positive regulation of transcription by RNA polymerase II (occurs in brown adipocyte; input Prdm16) [genetic interaction: PMID 23499423]
- Rxra acts causally upstream of or within embryo implantation [genetic interaction: PMID 9892670]
- Rxra acts causally upstream of or within retinoic acid receptor signaling pathway [direct assay: PMID 1312497]
- Rxra acts causally upstream of or within camera-type eye development (results in development of eye) [genetic interaction: PMID 9376317]
- Rxra acts causally upstream of or within in utero embryonic development [genetic interaction: PMID 9892670]
- Rxra acts causally upstream of or within regulation of transcription by RNA polymerase II [genetic interaction: PMID 7760852]
- Rxra acts causally upstream of or within secretory columnal luminar epithelial cell differentiation involved in prostate glandular acinus development (occurs in prostate epithelium; results in acquisition of features of secretory cell) [mutant phenotype: PMID 12183441]
- Rxra acts causally upstream of or within placenta development [mutant phenotype: PMID 9356169]
- Rxra has nuclear receptor activity [direct assay: PMID 1312497]
- Rxra has protein binding; input Ppara [physical interaction: PMID 16271724]
- Rxra has protein binding; input Nr4a2 [physical interaction: PMID 18784308]
- Rxra has protein binding; input Ppard [physical interaction: PMID 10385625]
- Rxra has protein binding; input Tgif1 [physical interaction: PMID 16428452]
- Rxra has protein binding; input Fam120b [physical interaction: PMID 17595322]
- Rxra has protein binding; input Cpt1a [physical interaction: PMID 16271724]
- Rxra has sequence-specific DNA binding; input Pou5f1 [genetic interaction: PMID 7823919]
Other statements:
- Rxra (located in nucleus) [direct assay: PMID 10385625]